Candidate Homo sapiens genes, from OCR of the figure and alias matching: ATP8A2, ADAM11, CCL22, TRBV20OR9-2, TRA, TRB, TRD, TRG, NELFCD, IL2

Caption: mTOR impacts diverse processes that may be involved in the promotion of autoimmunity in SLE. Rapamycin treatment can directly limit many of these processes in isolation, and some or all of those effects in vivo may explain the efficacy of the drug in that setting. Included in this model are upstream factors that may drive increased mTOR activity in SLE, such as increased reactive oxygen intermediates (ROI) and nitric oxide, decreased level of the reduced form of glutathione (GSH), and elevated mitochondrial potential. These metabolic processes also predispose cells to die by necrosis and release oxidized DNA, which can have pro-inflammatory consequences.
Paper: mTOR Signaling: A Central Pathway to Pathogenesis in Systemic Lupus Erythematosus?. David Fernandez, et al. Discov Med. ;9(46):173-178. PMC3131182, F1
Pathway figure: mTOR impacts diverse processes that may be involved in the promotion of autoimmunity in SLE
